iECBD_1354: Biomass and maintenance functions
Organism: Escherichia coli 'BL21-Gold(DE3)pLysS AG'
4 reactions and 2 genes.

1. E. coli biomass objective function (iJO1366) - WT - with 53.95 GAM estimate
   0.000223 10-Formyltetrahydrofolate [cytosol] + 0.000223 2-Demethylmenaquinol 8 [cytosol] + 2.5e-05 [2Fe-2S] iron-sulfur cluster [cytosol] + 0.000248 [4Fe-4S] iron-sulfur cluster [cytosol] + 0.000223 5-Methyltetrahydrofolate [cytosol] + 0.000279 Acetyl-CoA [cytosol] + 0.000223 Adenosylcobalamin [cytosol] + 0.499149 L-Alanine [cytosol] + 0.000223 S-Adenosyl-L-methionine [cytosol] + 0.28742 L-Arginine [cytosol] + 0.234232 L-Asparagine [cytosol] + 0.234232 L-Aspartate [cytosol] + 54.12 ATP [cytosol] + 0.000116 Bis-molybdopterin guanine dinucleotide [cytosol] + 2e-06 Biotin [cytosol] + 0.004952 Calcium [cytosol] + 0.000223 Chorismate [cytosol] + 0.004952 Chloride [cytosol] + 0.002944 Cardiolipin (tetrahexadecanoyl, n-C16:0) [periplasm] + 0.00229 Cardiolipin (tetrahexadec-9-enoyl, n-C16:1) [periplasm] + 0.00118 Cardiolipin (tetraoctadec-11-enoyl, n-C18:1) [periplasm] + 0.000168 CoA [cytosol] + 2.4e-05 Co2+ [cytosol] + 0.008151 Core oligosaccharide lipid A [extracellular space] + 0.129799 CTP [cytosol] + 0.000674 Copper [cytosol] + 0.088988 L-Cysteine [cytosol] + 0.024805 DATP [cytosol] + 0.025612 DCTP [cytosol] + 0.025612 DGTP [cytosol] + 0.024805 DTTP [cytosol] + 0.000223 Enterochelin [cytosol] + 0.000223 FAD [cytosol] + 0.006388 Fe2+ [cytosol] + 0.007428 Iron (Fe3+) [cytosol] + 0.255712 L-Glutamine [cytosol] + 0.255712 L-Glutamate [cytosol] + 0.595297 Glycine [cytosol] + 0.154187 Glycogen [cytosol] + 0.000223 Reduced glutathione [cytosol] + 0.209121 GTP [cytosol] + 48.7529 H2O [cytosol] + 0.000223 Heme O [cytosol] + 0.092056 L-Histidine [cytosol] + 0.282306 L-Isoleucine [cytosol] + 0.18569 Potassium [cytosol] + 0.437778 L-Leucine [cytosol] + 3e-06 Lipoate (protein bound) [cytosol] + 0.333448 L-Lysine [cytosol] + 3.1e-05 Malonyl CoA [cytosol] + 0.149336 L-Methionine [cytosol] + 0.008253 Magnesium [cytosol] + 0.000223 5,10-Methylenetetrahydrofolate [cytosol] + 0.000658 Manganese [cytosol] + 7e-06 Molybdate [cytosol] + 7e-06 Molybdopterin cytosine dinucleotide [cytosol] + 7e-06 Molybdopterin guanine dinucleotide [cytosol] + 0.000223 Menaquinol 8 [cytosol] + 0.001345 Two linked disacharide tripeptide murein units (uncrosslinked, middle of chain) [periplasm] + 0.000605 Two disacharide linked murein units, tripeptide crosslinked tetrapeptide (A2pm->D-ala) (middle of chain) [periplasm] + 0.005381 Two linked disacharide tetrapeptide murein units (uncrosslinked, middle of chain) [periplasm] + 0.005448 Two disacharide linked murein units, tetrapeptide corsslinked tetrapeptide (A2pm->D-ala) (middle of chain) [periplasm] + 0.000673 Three disacharide linked murein units (tetrapeptide crosslinked tetrapeptide (A2pm->D-ala) & tetrapeptide corsslinked tetrapeptide (A2pm->D-ala)) (middle of chain) [periplasm] + 0.001787 NAD+ [cytosol] + 4.5e-05 NADH [cytosol] + 0.000112 NADP+ [cytosol] + 0.000335 NADPH [cytosol] + 0.012379 Ammonium [cytosol] + 0.000307 Nickel [cytosol] + 0.012366 Phosphatidylethanolamine (dihexadecanoyl, n-C16:0) [cytosol] + 0.031798 Phosphatidylethanolamine (dihexadecanoyl, n-C16:0) [periplasm] + 0.009618 Phosphatidylethanolamine (dihexadec-9enoyl, n-C16:1) [cytosol] + 0.024732 Phosphatidylethanolamine (dihexadec-9enoyl, n-C16:1) [periplasm] + 0.004957 Phosphatidylethanolamine (dioctadec-11-enoyl, n-C18:1) [cytosol] + 0.012747 Phosphatidylethanolamine (dioctadec-11-enoyl, n-C18:1) [periplasm] + 0.005707 Phosphatidylglycerol (dihexadecanoyl, n-C16:0) [cytosol] + 0.004892 Phosphatidylglycerol (dihexadecanoyl, n-C16:0) [periplasm] + 0.004439 Phosphatidylglycerol (dihexadec-9-enoyl, n-C16:1) [cytosol] + 0.003805 Phosphatidylglycerol (dihexadec-9-enoyl, n-C16:1) [periplasm] + 0.002288 Phosphatidylglycerol (dioctadec-11-enoyl, n-C18:1) [cytosol] + 0.001961 Phosphatidylglycerol (dioctadec-11-enoyl, n-C18:1) [periplasm] + 0.180021 L-Phenylalanine [cytosol] + 0.000223 Protoheme [cytosol] + 0.214798 L-Proline [cytosol] + 0.03327 Putrescine [cytosol] + 0.000223 Pyridoxal 5'-phosphate [cytosol] + 0.000223 Ubiquinol-8 [cytosol] + 0.000223 Riboflavin [cytosol] + 0.209684 L-Serine [cytosol] + 0.000223 Siroheme [cytosol] + 0.004126 Sulfate [cytosol] + 0.006744 Spermidine [cytosol] + 9.8e-05 Succinyl-CoA [cytosol] + 0.000223 5,6,7,8-Tetrahydrofolate [cytosol] + 0.000223 Thiamine diphosphate [cytosol] + 0.246506 L-Threonine [cytosol] + 0.055234 L-Tryptophan [cytosol] + 0.133993 L-Tyrosine [cytosol] + 5.5e-05 Undecaprenyl diphosphate [cytosol] + 0.140101 UTP [cytosol] + 0.411184 L-Valine [cytosol] + 0.000324 Zinc [cytosol] → 53.95 ADP [cytosol] + 53.95 H+ [cytosol] + 53.9459 Phosphate [cytosol] + 0.749831 Diphosphate [cytosol]

2. E. coli biomass objective function (iJO1366) - core - with 53.95 GAM estimate
   0.000223 10-Formyltetrahydrofolate [cytosol] + 2.6e-05 [2Fe-2S] iron-sulfur cluster [cytosol] + 0.000223 2-Octaprenyl-6-hydroxyphenol [cytosol] + 0.00026 [4Fe-4S] iron-sulfur cluster [cytosol] + 0.513689 L-Alanine [cytosol] + 0.000223 S-Adenosyl-L-methionine [cytosol] + 0.295792 L-Arginine [cytosol] + 0.241055 L-Asparagine [cytosol] + 0.241055 L-Aspartate [cytosol] + 54.1248 ATP [cytosol] + 0.000122 Bis-molybdopterin guanine dinucleotide [cytosol] + 2e-06 Biotin [cytosol] + 0.005205 Calcium [cytosol] + 0.005205 Chloride [cytosol] + 0.000576 CoA [cytosol] + 2.5e-05 Co2+ [cytosol] + 0.133508 CTP [cytosol] + 0.000709 Copper [cytosol] + 0.09158 L-Cysteine [cytosol] + 0.026166 DATP [cytosol] + 0.027017 DCTP [cytosol] + 0.027017 DGTP [cytosol] + 0.026166 DTTP [cytosol] + 0.000223 FAD [cytosol] + 0.006715 Fe2+ [cytosol] + 0.007808 Iron (Fe3+) [cytosol] + 0.26316 L-Glutamine [cytosol] + 0.26316 L-Glutamate [cytosol] + 0.612638 Glycine [cytosol] + 0.215096 GTP [cytosol] + 48.6015 H2O [cytosol] + 0.094738 L-Histidine [cytosol] + 0.290529 L-Isoleucine [cytosol] + 0.195193 Potassium [cytosol] + 0.019456 KDO(2)-lipid IV(A) [extracellular space] + 0.450531 L-Leucine [cytosol] + 0.343161 L-Lysine [cytosol] + 0.153686 L-Methionine [cytosol] + 0.008675 Magnesium [cytosol] + 0.000223 5,10-Methylenetetrahydrofolate [cytosol] + 0.000691 Manganese [cytosol] + 7e-06 Molybdate [cytosol] + 0.013894 Two disacharide linked murein units, pentapeptide crosslinked tetrapeptide (A2pm->D-ala) (middle of chain) [periplasm] + 0.001831 NAD+ [cytosol] + 0.000447 NADP+ [cytosol] + 0.013013 Ammonium [cytosol] + 0.000323 Nickel [cytosol] + 0.017868 Phosphatidylethanolamine (dihexadecanoyl, n-C16:0) [cytosol] + 0.045946 Phosphatidylethanolamine (dihexadecanoyl, n-C16:0) [periplasm] + 0.054154 Phosphatidylethanolamine (dihexadec-9enoyl, n-C16:1) [cytosol] + 0.02106 Phosphatidylethanolamine (dihexadec-9enoyl, n-C16:1) [periplasm] + 0.185265 L-Phenylalanine [cytosol] + 0.000223 Protoheme [cytosol] + 0.221055 L-Proline [cytosol] + 0.000223 Pyridoxal 5'-phosphate [cytosol] + 0.000223 Riboflavin [cytosol] + 0.215792 L-Serine [cytosol] + 0.000223 Siroheme [cytosol] + 0.004338 Sulfate [cytosol] + 0.000223 5,6,7,8-Tetrahydrofolate [cytosol] + 0.000223 Thiamine diphosphate [cytosol] + 0.253687 L-Threonine [cytosol] + 0.056843 L-Tryptophan [cytosol] + 0.137896 L-Tyrosine [cytosol] + 5.5e-05 Undecaprenyl diphosphate [cytosol] + 0.144104 UTP [cytosol] + 0.423162 L-Valine [cytosol] + 0.000341 Zinc [cytosol] → 53.95 ADP [cytosol] + 53.95 H+ [cytosol] + 53.9457 Phosphate [cytosol] + 0.773903 Diphosphate [cytosol]

3. ATP maintenance requirement, EC 3.6.1.5, 3.6.3.34, 3.6.3.20, 3.6.3.53, 3.6.3.8, 3.6.3.32, 3.6.4.12, 3.6.3.48, 3.6.3.40, 3.6.3.9, 3.6.3.23, 3.6.3.22, 3.6.3.54, 3.6.3.1, 3.6.1.8, 3.6.3.29, 3.6.3.17, 3.6.3.50, 3.6.3.39, 3.6.3.19, 3.6.3.4, 3.6.3.35, 3.6.3.16, 3.6.4.4, 3.6.3.37, 3.6.4.8, 3.6.3.31, 3.6.3.6, 3.6.4.5, 3.6.3.52, 3.6.3.2, 3.6.3.14, 3.6.3.51, 3.6.3.25, 3.6.3.38, 3.6.3.33, 3.6.3.43, 3.6.4.10, 3.6.4.13, 3.6.3.3, 3.6.3.10, 3.6.3.24, 3.6.3.44, 3.6.3.15, 3.6.3.5, 3.6.1.3, 3.6.1.15, 3.6.4.2, 3.6.4.3, 3.6.3.42, 3.6.3.11, 3.6.3.28, 3.6.3.30, 3.6.4.1, 3.6.4.11, 3.6.3.47, 3.6.4.6, 3.6.3.36, 3.6.3.21, 3.6.3.12, 3.6.3.18, 3.6.3.26, 3.6.3.27, 3.6.3.7, 3.6.4.9, 3.6.4.7, 3.6.3.46, 3.6.3.41, 3.6.3.49
   ATP + H2O → ADP + H+ + Phosphate  (cytosol)

4. Nucleoside-triphosphatase (ATP), EC 3.6.1.5, 3.6.3.34, 3.6.3.20, 3.6.3.53, 3.6.3.8, 3.6.3.32, 3.6.4.12, 3.6.3.48, 3.6.3.40, 3.6.3.9, 3.6.3.23, 3.6.3.22, 3.6.3.54, 3.6.3.1, 3.6.1.8, 3.6.3.29, 3.6.3.17, 3.6.3.50, 3.6.3.39, 3.6.3.19, 3.6.3.4, 3.6.3.35, 3.6.3.16, 3.6.4.4, 3.6.3.37, 3.6.4.8, 3.6.3.31, 3.6.3.6, 3.6.4.5, 3.6.3.52, 3.6.3.2, 3.6.3.14, 3.6.3.51, 3.6.3.25, 3.6.3.38, 3.6.3.33, 3.6.3.43, 3.6.4.10, 3.6.4.13, 3.6.3.3, 3.6.3.10, 3.6.3.24, 3.6.3.44, 3.6.3.15, 3.6.3.5, 3.6.1.3, 3.6.1.15, 3.6.4.2, 3.6.4.3, 3.6.3.42, 3.6.3.11, 3.6.3.28, 3.6.3.30, 3.6.4.1, 3.6.4.11, 3.6.3.47, 3.6.4.6, 3.6.3.36, 3.6.3.21, 3.6.3.12, 3.6.3.18, 3.6.3.26, 3.6.3.27, 3.6.3.7, 3.6.4.9, 3.6.4.7, 3.6.3.46, 3.6.3.41, 3.6.3.49
   ATP + H2O → ADP + H+ + Phosphate  (cytosol)
   Genes: ECBD_3003 or ECBD_3870

Genes: ECBD_3003, ECBD_3870